Type: protein
Organism: Homo sapiens

Targets:
- [this protein] up-regulates the activity of IKBKB by binding; acting in IKK-complex; target in IKK-complex. PMID 12192055, PMID 20300203
- [this protein] is a component of IKK-complex (complex); acting in IKK-complex; target in IKK-complex. PMID 12192055, PMID 19666475
- [this protein] up-regulates NfKb-p65/p50 (complex) by phosphorylation; acting in IKK-complex. PMID 15489227
- [this protein] up-regulates the activity of RELA by phosphorylation at Ser536; acting in IKK-complex; target in NfKb-p65/p50. PMID 15489227
- [this protein] down-regulates the activity of NFKBIA by phosphorylation at Ser32. PMID 18412279
- [this protein] up-regulates the activity of BCL10 by ubiquitination. PMID 14695475

Regulator: IKBKG
Identifier: Q9Y6K9
Protein name: NF-kappa-B essential modulator